A compound

Properties:
- Formula: C15H10O5
- Exact mass: 270.0528
- Mol weight: 270.24

Reactions:
- UDP-glucuronate + this compound <=> UDP + Baicalin (R09529, EC 2.4.1.253)
- Baicalin + H2O <=> this compound + D-Glucuronate (R09533, EC 3.2.1.167)

Classification:
- Lipids > PK  Polyketides > PK12 Flavonoids > PK1211 Flavones and Flavonols
- Phytochemical compounds > Flavonoids > Flavonoids > Flavones
- Dietary phytochemicals [br08012.html] > Flavonoids

Name of this compound: Baicalein
KEGG compound C10023
Also called: 5,6,7-Trihydroxyflavone

Cross-references:
- CAS: 491-67-8
- PubChem: 12209
- LIPIDMAPS: LMPK12111095
- KNApSAcK: C00001022
- PDB-CCD: 3WL[PDBj]
- NIKKAJI: J22.048E
